The Alamethicin (ALM) or Peptaibol Antibiotic Channel-forming (Alamethicin) Family (TC 1.D.5)

Transporter Classification Database family. Class 1: Channels/Pores; subclass 1.D: Non-Ribosomally Synthesized Channels.

The Alamethicin (ALM) or Peptaibol Antibiotic Channel-forming (Alamethicin) Family Peptaibols are biologically active peptides containing between seven and twenty amino acyl residues (aas) including α-aminobutyric acid (Aib) along with other unusual aas such as ethylnorvaline, isovaline and hydroxyproline. The N-terminus is acetylated, and the C-terminal amino acid is hydroxylated to an acid alcohol. They are named pebtaibols because they are peptides containing Aib and ending in an alcohol. They are produced by certain fungi, mainly in the Trichoderma genus, as secondary metabolites which function as antibiotics and antifungal agents. Some are referred to as trichorzianines. They are amphipathic which allows them to form voltage-dependent channels in membranes. Alamethicin forms ion-conducting pores in a process that is assisted by the transmembrane potential. these molecules form hexagonal porous 2D lattices with periodicities of 2.0 +/- 0.2 nm. Alamethicin preferentially forms ion translocating pores in negatively charged phospholipid membranes (Abbasi et al. 2018). Accelerated molecular dynamics (aMD) simulations have been used to elucidate peptaibol structures and understand their folding dynamics (Tyagi et al. 2019). Macromolecular crowding affects voltage-dependent alamethicin pore formation in lipid bilayers (McClintic et al. 2020). Self-assembling fullerene and lipopeptide conjugates of alamethicin form voltage-dependent ion channels of remarkable stability and activity (Jung et al. 2012). The hexamer, heptamer, and octamer of ALM in phospholipid membrane are found to be stable but highly dynamic in barrel-stave structures, with calculated conductance equal to 18, 195, and 1270 pS, respectively, in 1M KCl ion solution (Wei and Pohorille 2023).

Alamethicin (Alm) is a toxic, 20 or 21 amino acid peptide from the fungus, Trichoderma viride, containing nonstandard amino acids α-methyl alanine and Aib. It adopts helical secondary monomeric and dimeric helix-bend-helix structures that self assemble in membranes into ion conducting helix bundles. It inserts via its N-terminus in response to voltage and laterally aggregates to form funnel-shaped pores of varying sizes. The helices within the bundles are probably oriented with the hydrophilic faces of the amphipathic helices facing inwards to form the channel lining and the hydrophobic side chains interacting with the phosphoplipid membrane matrix. The channels formed conduct ions in a non-saturable fashion, suggesting that transport occurs in a diffusional process without ion binding at discrete sites in the channel. The channels are mildly cation-selective, but mildly anion-selective analogues have been synthesized by substituting a glutamine for a lysine residue at position 18. These observations suggest that long-range electrostatic interactions explain the ion selectivity properties of alamethicin channels. The crystal structure of alamethicin has been determined to 1.5 Å resolution. Alamethicin does not alter the majority of the lipids in a bilayer but does reduce the dynamics of a few which serve as peptide anchors (Bertelsen et al. 2012). It shows a strong preference for the inserted over the surface-bound state (Perrin and Pastor 2016). Insertion is facilitated by the membrane potential and electroporation (Su et al. 2018).

Alamethicin was the first isolated and is the best characterized member of the peptaibol class of natural linear depsipeptide antibiotics. These compounds are characterized by acetylated N-termini, a high percentage of α-amino-isobutyrate (AIB), and a C-terminal amino alcohol. Most contain 18-20 residues. Because of their high proportion of AIB, they form α-helical structures. Voltage causes them to autoassociate to form ion channels. The alamethicin pore is of the barrel-stave type consisting of eight alamethicin helices (Qian et al., 2008). Many natural members of the peptaibol family are known and others have been synthesized. Natural members include longibrachins I and II, alamethicins F50 and F30, trichocellins TCAII and TCBII, saturnisporin SAIV, and trichosporin TSBVIa. Their sequences are presented in Cosette et al. (1999). Alamethacin has been used to create artificial fusions to ligand binding peptides that render channel activity sensitive to ions such as iron or calcium, thus generating tailored sensor or signal transduction systems (Futaki et al. 2013). Native alamethicin pores may be excited states that are stabilized in part by voltage and in part by the ion flow itself (Rahaman and Lazaridis 2014).

Leul'zervamicin (zervamicin Z-L), has the following sequence: Ac-Leu-Ile-Gln-Iva-11e5-Thr-Aib-Leu-Aib-Hypl0-Gln-Aib-Hyp-Aib-Prol5-Phol, where Iva is isovaline, Aib is α-amino isobutyric acid, Hyp is 4-hydroxyproline, and Phol is phenylalaninol. It is a membrane channel-forming polypeptide from Emericellopsis salmosynnemata. It's structure has been determined by x-ray diffraction (Karle et al. 1991), and other pentaibol antibiotics have been determined by NMR. The helical structure is amphiphilic with all the polar moieties on the convex side of the bent helix. Helices are bent at Hyp'0 from -30° to -450 in the different crystal forms. In all crystal forms, the peptide helices aggregate in a similar fashion to form water channels. Amoung these antibiotics are: Alamethicin I (11): Ac-Aib-Pro-Aib-Ala-Aib5-Ala(Aib)-Gln-Aib-Val-Aibl O-Gly-Leu-Aib-Pro-Vall 5-Aib-Aib-Glu-Gln-Phol20 Antiamoebin I (II): Ac-Phe-Aib-Aib-Aib-D-Iva5-Gly-Leu-Aib-Aib-Hyp10-Gln-D-Iva-Hyp(Pro)-Aib-Pro 1 5-Phol Zervamicin ILA (IIB): Ac-Trp-Ile-Gln-Aib(Iva)-Ile5-Thr-Aib-Leu-Aib-Hypl O-Gln-Aib-Hyp-Aib-Prol 5-Phol Zervamicin Z-L: Ac-Leu-lle-Gln-lva-Ile5-Thr-Aib-Leu-Aib-HypI0-Gln-Aib-Hyp-Aib-Pro 5-Phol Trichotoxin_A50E is an 18-residue peptaibol antibiotic which forms multimeric transmembrane channels through self-association. The crystal structure of trichotoxin has been determined at a resolution of 0.9 Å (Chugh et al. 2002). The trichotoxin sequence contains nine helix-promoting Aib residues, which contribute to the formation of an entirely helical structure that has a central bend of 8-10º located between residues 10-13. Trichotoxin was the first solved structure of the peptaibol family that is all α-helix as opposed to containing part or all 310-helices. Gln residues in positions 6 and 17 produce a polar face, and are proposed to form the channel lumen. An octameric channel has been constructed from the crystal structure. It has a central pore of ~4-5 Å radius, a size sufficient to enable transport of ions, with a constricted region at one end, formed by a ring of Gln6 residues. Electrostatic calculations are consistent with it being a cationic channel.

In antiamoebin (AAM), ions cross the octameric channel by diffusion (Wilson et al., 2011). The tetramer appears to be nonconducting, but the hexamer conducts. These channels are cation selective. The channel can be stabilized in the open configuration by heavy metal (e.g., zinc ion) binding (Noshiro et al. 2010). Antiamoebin I (Aam-I) is a membrane-active peptaibol antibiotic isolated from fungal species belonging to the genera Cephalosporium, Emericellopsis, Gliocladium, and Stilbella. In comparison with other 16-amino acid-residue peptaibols, e.g., zervamicin IIB (Zrv-IIB), Aam-I possesses relatively weak biological and channel-forming activities. In MeOH solution, Aam-I demonstrates fast cooperative transitions between right-handed and left-handed helical conformation of the N-terminal region. Shenkarev et al. 2013 studied the Aam-I spatial structure and backbone dynamics in the membrane-mimicking environment (DMPC/DHPC bicelles) by N-NMR spectroscopy. Interaction with the bicelles stabilized the Aam-I right-handed helical conformation retaining significant intramolecular mobility on the ms-mus time scale. The crystal structure of a monomeric form of AAM has provided the basis for molecular modelling of an octameric helical bundle channel (O'Reilly and Wallace 2019). The channel model is funnel-shaped due to a substantial bend in the middle of the polypeptide chain caused by the presence of several imino acids. Inter-monomer hydrogen bonds orients a ring of glutamine side chains to form a constriction in the pore lumen. The channel lumen is lined both by side chains of Gln11 and by polypeptide backbone carbonyl groups (O'Reilly and Wallace 2019).

The trimer and the tetramer of alamethicin (ALM) forms 6Å pores that appear closed while the larger oligomers form open pores at their optimal radii (Kuang et al. 2013). The hexamer in an 8Å pore and the octamer in an 11Å pore give the lowest effective energy per monomer, but all oligomers beyond the pentamer have comparable energies, consistent with the observation of multiple conductance levels. The results are consistent with the widely accepted 'barrel-stave' model. The N-terminal portion of the molecule exhibits smaller tilt with respect to the membrane normal than the C-terminal portion, resulting in a pore shape that is a hybrid between a funnel and an hourglass. Transmembrane voltage has little effect on the structure of the oligomers but enhances or decreases their stability depending on its orientation (Kuang et al. 2013). In POPC lipid bilayers and at a peptide/lipid ratio of 1:13, molecular-dynamics calculations suggest that the C19F3-labeled derivative assumes dynamic pentameric assemblies. When the peptide/lipid ratio was lowered to 1:30, ALM was found in the dimeric form (Salnikov et al. 2016). ALM adopts inclination angles of ca. 69 degrees -70 degrees and 21 degrees in its interfacially adsorbed and transmembrane incorporated states, respectively. These orientations can be stabilized efficiently by the dipolar interaction with lipid head groups or by the application of a potential gradient. A potential-controlled mechanistic study suggested an N-terminal integration of ALM into membranes as monomers or parallel oligomers to form ion channels composed of parallel-oriented helices (Forbrig et al. 2018).

The conformation and orientation of the 14-residue peptaibol SPF-5506-A4 (SPF) have been studied in bilayers. SPF inserts spontaneously in a transmembrane orientation in both 1,2-dimyristoyl-sn-glycero-3-phosphocholine and 1-palmitoyl-2-oleoyl-sn-glycero-3-phosphocholine bilayers resulting in thinning of the bilayers near the peptides, which drives peptide aggregation. The backbone conformation of the peptide in the bilayer bound state is different from that of the NMR model solved in small bicelles. Mutual adaption between the peptides and the membrane is likely to be important for pore formation (Vestergaard et al. 2017). Synergy between lipids and alamethicin or gramicidin, which behave differently, determines the collective membrane dynamics (Kelley et al. 2021).

The generalized transport reaction is: Ion (in) → Ion (out) (with cation selectivity) Water (in) → water (out)